MNXR154238: Acyl CoA dehydrogenase Phenylbutyryl CoA

Reaction: 4 Phenyl but 2 enoyl CoA + FADH2 = 4 Phenyl butyryl CoA Phe C4CoA + FAD
Not balanced or not checked.
Compounds:
- 4 Phenyl but 2 enoyl CoA (MNXM1093698; biggM:pb2coa)
- FADH2 (MNXM1105762; chebi:58307), C27H33N9O15P2, charge -2, SMILES CC1=CC2=C(C=C1C)N(C[C@H](O)[C@H](O)[C@H](O)COP(=O)([O-])OP(=O)([O-])OC[C@H]1O[C@@H](N3C=NC4=C3N=CN=C4N)[C@H](O)[C@@H]1O)C1=C(N2)C(=O)NC(=O)N1
- 4 Phenyl butyryl CoA Phe C4CoA (MNXM1093699; biggM:pbcoa)
- FAD (MNXM1364149; chebi:57692), C27H33N9O15P2, charge 0, SMILES CC1=CC2=C(C=C1C)N(C[C@H](O)[C@H](O)[C@H](O)COP(=O)(O)OP(=O)(O)OC[C@H]1O[C@@H](N3C=NC4=C3N=CN=C4N)[C@H](O)[C@@H]1O)C1=NC(=O)NC(=O)C1=N2

The same reaction in each source database:
- BiGG ACOAD18f (Acyl CoA dehydrogenase Phenylbutyryl CoA): Flavin adenine dinucleotide reduced + 4 Phenyl but 2 enoyl CoA = Flavin adenine dinucleotide oxidized + 4 Phenyl butyryl CoA Phe C4CoA
